Pathway: 5-phospho-alpha-D-ribose 1-diphosphate biosynthesis
Organism: Campylobacter jejuni subsp. jejuni serotype O:2 (strain ATCC 700819 / NCTC 11168)

Class: Metabolic intermediate biosynthesis

Sub-pathway: 5-phospho-alpha-D-ribose 1-diphosphate from D-ribose 5-phosphate (route I)
Step 1 of 1: Ribose-phosphate pyrophosphokinase, gene prs (Cj0918c), UniProt Q9PP15, EC 2.7.6.1
  D-ribose 5-phosphate + ATP = 5-phospho-alpha-D-ribose 1-diphosphate + AMP + H(+) [RHEA:15609]
  Cofactors: Mg(2+)
  Location: Cytoplasm
  Function: Involved in the biosynthesis of the central metabolite phospho-alpha-D-ribosyl-1-pyrophosphate (PRPP) via the transfer of pyrophosphoryl group from ATP to 1-hydroxyl of ribose-5-phosphate (Rib-5-P).
  Evidence for the pathway: by sequence model
